MNXR161921: Phospholipid: diacylglycerol acyltransferase (16:0/20:5(5Z,8Z,11Z,14Z,17Z)/20:5(5Z,8Z,11Z,14Z,17Z))

Reaction: 1,2-Diacyl-sn-glycerol(16:0/20:5(5Z,8Z,11Z,14Z,17Z)) (MNXM1091517) + Phosphatidylcholine(20:5(5Z,8Z,11Z,14Z,17Z)/20:5(5Z,8Z,11Z,14Z,17Z)) (MNXM1093792) = 1-20:5(5Z,8Z,11Z,14Z,17Z)-2-lysophosphatidylcholine (MNXM1091654) + Triacylglycerol (16:0/20:5(5Z,8Z,11Z,14Z,17Z)/20:5(5Z,8Z,11Z,14Z,17Z)) (MNXM1094184)
Not balanced or not checked.

The same reaction in each source database:
- BiGG PLDAGAT_PALM_EPA_EPA_PC_6_c (Phospholipid: diacylglycerol acyltransferase (16:0/20:5(5Z,8Z,11Z,14Z,17Z)/20:5(5Z,8Z,11Z,14Z,17Z))): 1-20:5(5Z,8Z,11Z,14Z,17Z)-2-lysophosphatidylcholine + Triacylglycerol (16:0/20:5(5Z,8Z,11Z,14Z,17Z)/20:5(5Z,8Z,11Z,14Z,17Z)) = 1,2-Diacyl-sn-glycerol(16:0/20:5(5Z,8Z,11Z,14Z,17Z)) + Phosphatidylcholine(20:5(5Z,8Z,11Z,14Z,17Z)/20:5(5Z,8Z,11Z,14Z,17Z))
